Pathway of the gut–skeletal muscle axis in sarcopenic obesity
Dysregulated Autophagy Mediates Sarcopenic Obesity and Its Complications via AMPK and PGC1α Signaling Pathways: Potential Involvement of Gut Dysbiosis as a Pathological Link. Ji Yeon Ryu, et al. Int J Mol Sci. 2020 Sep;21(18):6887. PMC7555990, F5

Potential pathway of the gut–skeletal muscle axis in sarcopenic obesity. Gut dysbiosis seems to negatively influence skeletal muscle health. AMPK, PGC-1α, NF-κB, PI3k-mTOR, and FoxO signaling are considered as potential signaling pathways in the gut–skeletal muscle axis. Gut dysbiosis can be triggered by aging, diet, lifestyle, and disease. The intestinal gut could lose the tight junction barrier and increase intestinal permeability with a less beneficial microbiome and higher pathologic microbiome. Toxic bacterial metabolites such as lipopolysaccharide (LPS) or single chain fatty acids (SCFAs) are disclosed through a leaky gut, which can trigger a pro-inflammatory response via inflammatory cytokines. Skeletal muscle could lose function by gut dysbiosis-induced inflammation and dysfunctional mitochondria. Additionally, ROS would increase and produce many DAMPs in skeletal muscle cells, aggravating SOB. Arrow (↓, ↑) indicates decreased or increased status, respectively.

Automatic matches of the figure's words to Homo sapiens gene names (unchecked): IRF6, TNF, IL6, PRKAG2, PRKAA1, PRKAA2, PRKAB1, PRKAB2, PRKAG1, PRKAG3, PPARGC1A, NFKB1, NFKB2, REL, RELA, RELB, FOXO6, FOXO1, FOXO3, FOXO4
